# E3 ubiquitin-protein ligase RFWD3
KEGG ortholog K15691
Symbol: RFWD3
EC: 2.3.2.27

Diseases:
Fanconi anemia (H00238)

Functional classification:
KEGG Orthology (KO) > Brite Hierarchies > Protein families: genetic information processing > Ubiquitin system
Enzymes > 2. Transferases > 2.3  Acyltransferases > 2.3.2  Aminoacyltransferases > 2.3.2.27  RING-type E3 ubiquitin transferase
Ubiquitin system > Ubiquitin ligases (E3) > Single Ring-finger type E3 > Other single Ring-finger type E3

Genes in model organisms:
Homo sapiens (human): RFWD3
Mus musculus (house mouse): Rfwd3
Drosophila melanogaster (fruit fly): mus302
Arabidopsis thaliana (thale cress): AT5G03450
Rattus norvegicus (rat): Rfwd3
Danio rerio (zebrafish): rfwd3
Oryza sativa japonica (Japanese rice): 4349282, 9271783

References:
Fu X et al. RFWD3-Mdm2 ubiquitin ligase complex positively regulates p53 stability in response to DNA damage. Proc Natl Acad Sci U S A 107:4579-84 (2010) doi:10.1073/pnas.0912094107
